Curated chemical-gene interactions, Comparative Toxicogenomics Database
Organism: Ovis aries

The compound results in decreased activity of protein:
- PTGS1 (PMID 12538810)

Interactions in context:
- 12-HPETE inhibits the reaction [the compound inhibits the reaction [PTGS1 protein results in increased metabolism of Arachidonic Acid]] (PMID 12538810)
- 12-HPETE inhibits the reaction [the compound results in decreased activity of PTGS1 protein] (PMID 12538810)
- 12-Hydroxy-5,8,10,14-eicosatetraenoic Acid inhibits the reaction [the compound inhibits the reaction [PTGS1 protein results in increased metabolism of Arachidonic Acid]] (PMID 12538810)
- 12-Hydroxy-5,8,10,14-eicosatetraenoic Acid inhibits the reaction [the compound results in decreased activity of PTGS1 protein] (PMID 12538810)
- Hydrogen Peroxide affects the reaction [the compound results in decreased activity of PTGS1 protein] (PMID 12538810)
- Manganese inhibits the reaction [12-HPETE inhibits the reaction [the compound results in decreased activity of PTGS1 protein]] (PMID 12538810)
- [PTGS1 protein results in increased abundance of prostaglandin G2] inhibits the reaction [the compound inhibits the reaction [PTGS1 protein results in increased metabolism of Arachidonic Acid]] (PMID 12538810)
- [PTGS1 protein results in increased abundance of prostaglandin G2] inhibits the reaction [the compound results in decreased activity of PTGS1 protein] (PMID 12538810)
- the compound inhibits the reaction [PTGS1 protein results in increased metabolism of Arachidonic Acid] (PMID 12538810)

Compound: Sodium Salicylate (MeSH D012980)
